Ortholog: pleckstrin homology domain-containing family F
KEGG ortholog K23858
Symbol: PLEKHF

Functional classification:
- KEGG Orthology (KO) > Brite Hierarchies > Protein families: signaling and cellular processes > Domain-containing proteins not elsewhere classified
- Domain-containing proteins not elsewhere classified > Pleckstrin homology (PH) domain-containing proteins > Other PH domain-containing proteins

Genes in model organisms:
- Homo sapiens (human): PLEKHF1, PLEKHF2
- Mus musculus (house mouse): Plekhf2, Plekhf1
- Drosophila melanogaster (fruit fly): rush
- Caenorhabditis elegans (nematode): ZK632.12
- Rattus norvegicus (rat): Plekhf1, Plekhf2
- Danio rerio (zebrafish): plekhf2, plekhf1

References:
- Chen W et al. The lysosome-associated apoptosis-inducing protein containing the pleckstrin homology (PH) and FYVE domains (LAPF), representative of a novel family of PH and FYVE domain-containing proteins, induces caspase-independent apoptosis via the lysosomal-mitochondrial pathway. J Biol Chem 280:40985-95 (2005) doi:10.1074/jbc.M502190200
- Li C et al. EAPF/Phafin-2, a novel endoplasmic reticulum-associated protein, facilitates TNF-alpha-triggered cellular apoptosis through endoplasmic reticulum-mitochondrial apoptotic pathway. J Mol Med (Berl) 86:471-84 (2008) doi:10.1007/s00109-007-0298-7
